References for The Proteosomal Beta-Barrel NanoPore (P-BB-NP) Family (TC 1.D.253)
============================================================

Zhang, S., G. Huang, R.C.A. Versloot, B.M.H. Bruininks, P.C.T. de Souza, S.J. Marrink, and G. Maglia. (2021). Bottom-up fabrication of a proteasome-nanopore that unravels and processes single proteins. Nat Chem 13: 1192-1199.